lauroyl-CoA:acetyl-CoA C-acyltransferase
KEGG reaction R03858

## Equation
Lauroyl-CoA + Acetyl-CoA <=> CoA + 3-Oxotetradecanoyl-CoA

## Compounds
* CoA (C00010, C21H36N7O16P3S)
* Acetyl-CoA (C00024, C23H38N7O17P3S)
* Lauroyl-CoA (C01832, C33H58N7O17P3S)
* 3-Oxotetradecanoyl-CoA (C05261, C35H60N7O18P3S)

## Substrate-product pairs
* CoA / Lauroyl-CoA (RC00004)
* Acetyl-CoA / 3-Oxotetradecanoyl-CoA (RC00326)

## Pathways
* Fatty acid elongation (map00062)
* Fatty acid degradation (map00071)
* Metabolic pathways (map01100)
* Fatty acid metabolism (map01212)

## Modules
* Fatty acid elongation in mitochondria (M00085)
* beta-Oxidation (M00087)

## Enzymes
* acetyl-CoA C-acyltransferase (EC 2.3.1.16)

## Orthologs
* acetyl-CoA acyltransferase (fadA, fadI, K00632): E. coli fadI, fadA
* acetyl-CoA acyltransferase 2 (ACAA2, K07508): human ACAA2
* acetyl-CoA acyltransferase (HADHB, K07509): human HADHB
* acetyl-CoA acyltransferase 1 (ACAA1, POT1, K07513): human ACAA1; budding yeast POT1; Arabidopsis PKT4, PKT3, KAT5

## Cross-references
* RHEA: 31094
